Extracellular Glucose (cpd29991) in ModelSEED biochemistry

Synonyms: Glucose

Consumed in:
- Phosphoenolpyruvate [inside] + Extracellular Glucose [outside] <=> Pyruvate [inside] + D-glucose-6-phosphate [inside] (rxn34069)
- H+ [inside] + Extracellular Glucose [outside] <=> D-Glucose [inside] + H+ [outside] (rxn34070)